Prlr (MGI:MGI:97763)
GO-CAM causal activity model. Organism: Mus musculus.

Annotated activities:
- Prlr acts causally upstream of or within lactation [PMID 11445538]
- Prlr acts causally upstream of or within regulation of cell adhesion [PMID 11706048]
- Prlr acts causally upstream of or within mammary gland alveolus development (results in development of mammary gland alveolus) [PMID 16469767]
- Prlr acts causally upstream of or within response to bacterium [PMID 23012479]
- Prlr acts causally upstream of or within regulation of epithelial cell differentiation [PMID 11706048]
- Prlr acts causally upstream of or within mammary gland epithelium development (results in development of mammary gland epithelium) [PMID 12040017]
- Prlr acts causally upstream of or within prostate gland growth (occurs in prostate gland) [PMID 12810576]
- Prlr acts causally upstream of or within mammary gland epithelial cell differentiation [PMID 16469767]
- Prlr acts causally upstream of or within cell surface receptor signaling pathway via JAK-STAT (occurs in mammary gland alveolus) [PMID 16469767]
- Prlr has prolactin receptor activity; occurs in liver [PMID 6303755]
- Prlr has prolactin receptor activity [PMID 11706048]
- Prlr has protein binding; input Stat5a [PMID 20075866]
- Prlr has protein binding; input Agap2 [PMID 20075866]